Compound: 3-Amino-2,3-dideoxy-scyllo-inosose
KEGG compound C17581
Also called: 2-Deoxy-3-keto-scyllo-inosamine

[Properties]
  Formula: C6H11NO4
  Exact mass: 161.0688
  Mol weight: 161.16

[Reactions]
  3-Amino-2,3-dideoxy-scyllo-inosose + L-Glutamine <=> 2-Deoxystreptamine + 2-Oxoglutaramate (R08891, EC 2.6.1.101)
  2-Deoxy-scyllo-inosamine + NAD+ <=> 3-Amino-2,3-dideoxy-scyllo-inosose + NADH + H+ (R08892, EC 1.1.1.329)
  2-Deoxy-scyllo-inosamine + S-Adenosyl-L-methionine <=> 3-Amino-2,3-dideoxy-scyllo-inosose + L-Methionine + 5'-Deoxyadenosine (R08893, EC 1.1.99.38)
  2-Deoxy-scyllo-inosamine + NADP+ <=> 3-Amino-2,3-dideoxy-scyllo-inosose + NADPH + H+ (R10130, EC 1.1.1.329)

[Pathways]
  Neomycin, kanamycin and gentamicin biosynthesis (map00524)
  Biosynthesis of secondary metabolites (map01110)

[Cross-references]
  PubChem: 96023926
  ChEBI: 65027
  J-GLOBAL: J1.840.720E
